Itk: innate immunity interactions
Curated in InnateDB. Organism: Mus musculus.

- Itk interacts with Tbx21 (physical association). anti tag coimmunoprecipitation, epithelial cell, embryonic kidney cell line, PMID 15662016